C-type lectin domain family 2 member L
KEGG ortholog K22681
Symbol: CLEC2L

## Functional classification
* KEGG Orthology (KO) > Brite Hierarchies > Protein families: signaling and cellular processes > Lectins
* Lectins > C-Type lectins > Gropu 5: NK-cell receptors

## Genes in model organisms
* Homo sapiens (human): CLEC2L
* Mus musculus (house mouse): Clec2l
* Rattus norvegicus (rat): Clec2l

## References
* Lysenko O et al. BACL is a novel brain-associated, non-NKC-encoded mammalian C-type lectin-like receptor of the CLEC2 family. PLoS One 8:e65345 (2013) PMID:23776472
